Cep57 (MGI:MGI:1915551)
Organism: Mus musculus
Type: Gene Ontology causal activity model

Annotated activities:
- Cep57 has protein binding [PMID 12954732]
Other statements:
- Cep57 (located in cytoplasm) [PMID 12954732]
- Cep57 (located in nucleus) [PMID 12954732]